# sigV-yrhM

Organism: Bacillus subtilis 168
Source: DBTBS 4.1

Genes
Genes Synonyms Direction Genome position Function COG ID
sigV
+ 2769850..2770350 COG1595K
yrhM
+ 2769577..2770434

 

Operon evidence: Northern blotting (1.5 kb transcript)
Reference: Horsburgh MJ, et al. (2001)

Promoters

No Data

Terminator

Terminator sequence Absolute position Position from stop codon Free energy [kcal/mol] Downstream of
ATTCGATAAAATAAAAACATCCATCTAAGATTATGGATGTTTTCTCTCTTCTCT
                 >>>>>>>        <<<<<<<
2771216..2771237
866..887
-8.7
sigV
